# MPS1

Organism: Saccharomyces cerevisiae
Source: iPTMnet
Note: the organism is that of the substrates

Substrates (phosphorylation sites) (25):
- CDC31 (centrin): T110 (PhosphoGRID); T130 (PhosphoGRID); PMID 20489023, 18407956
- NSL1 (MIND complex subunit NSL1): T114 (PhosphoGRID); PMID 20489023
- CDC48 (AAA family ATPase CDC48): S770 (PhosphoGRID); T735 (PhosphoGRID); PMID 17287358, 17330950, 17563356, 18407956, 19779198, 20489023, 20702584, 21177495, 21126336
- NDC80 (kinetochore-associated Ndc80 complex subunit NDC80): S205 (PhosphoGRID); S22 (PhosphoGRID); S37 (PhosphoGRID); S4 (PhosphoGRID); S6 (PhosphoGRID); T21 (PhosphoGRID); T248 (PhosphoGRID); T252 (PhosphoGRID); T38 (PhosphoGRID); T43 (PhosphoGRID); T54 (PhosphoGRID); T5 (PhosphoGRID); T690 (PhosphoGRID); PMID 19300438, 19779198, 18407956, 20489023
- SPC110 (Spc110p): S60 (PhosphoGRID); S72 (PhosphoGRID); T64 (PhosphoGRID); T68 (PhosphoGRID); S60 (RLIMS-P); T64 (RLIMS-P); T68 (RLIMS-P); S60 (UniProt); T64 (UniProt); T68 (UniProt); PMID 11278681, 17213332, 17330950, 18407956, 19684113, 19779198, 20702584, 21177495, 20489023
- SPC24 (kinetochore-associated Ndc80 complex subunit SPC24): T130 (PhosphoGRID); PMID 18407956, 19795423, 19823750, 20489023
- DAM1 (Dam1p): S13 (RLIMS-P); S217 (RLIMS-P); S218 (RLIMS-P); S221 (RLIMS-P); S232 (RLIMS-P); S49 (RLIMS-P); PMID 16890524
- SPC105 (kinetochore-microtubule binding complex subunit SPC105): S380 (PhosphoGRID); PMID 17330950, 18407956, 19779198, 19795423, 19823750, 20489023, 20702584, 21126336
- SPC42 (Spc42p): T357 (PhosphoGRID); PMID 20489023
- HRT1 (SCF ubiquitin ligase complex subunit HRT1): S15 (PhosphoGRID); PMID 20489023
- DSN1 (MIND complex subunit DSN1): S250 (PhosphoGRID); T380 (PhosphoGRID); T386 (PhosphoGRID); T56 (PhosphoGRID); PMID 14581449, 19779198, 20489023
- GCD6 (translation initiation factor eIF2B catalytic subunit epsilon): S538 (PhosphoGRID); PMID 18407956, 19779198, 20489023
- MLP2 (Mlp2p): S1015 (PhosphoGRID); PMID 20489023
- BEM1 (phosphatidylinositol-3-phosphate-binding protein BEM1): S458 (PhosphoGRID); PMID 15665377, 17330950, 17563356, 18407956, 19684113, 19779198, 19795423, 19823750, 20489023, 20702584, 21126336
- GRR1 (SCF ubiquitin ligase complex subunit GRR1): S1101 (PhosphoGRID); S199 (PhosphoGRID); S285 (PhosphoGRID); T76 (PhosphoGRID); PMID 20489023, 17563356
- MIF2 (Mif2p): S53 (PhosphoGRID); T134 (PhosphoGRID); PMID 20489023
- SKP1 (SCF ubiquitin ligase subunit SKP1): T3 (PhosphoGRID); PMID 20489023
- PKH1 (serine/threonine protein kinase PKH1): Y538 (PhosphoGRID); PMID 20489023
- HRR25 (serine/threonine protein kinase HRR25): S330 (PhosphoGRID); PMID 17330950, 17563356, 19779198, 19795423, 19823750, 20489023, 20702584
- SPC29 (Spc29p): T240 (PhosphoGRID); T240 (UniProt); PMID 17287358, 19269975, 19779198, 20489023
- AME1 (Ame1p): S101 (PhosphoGRID); PMID 15665377, 18407956, 19779198, 20489023, 21177495
- OKP1 (Okp1p): S70 (PhosphoGRID); T401 (PhosphoGRID); PMID 18407956, 19795423, 19823750, 20489023
- CNN1 (centromere-binding protein CNN1): T21 (PhosphoGRID); S135 (UniProt); S153 (UniProt); S17 (UniProt); S50 (UniProt); S74 (UniProt); T129 (UniProt); T134 (UniProt); T139 (UniProt); T14 (UniProt); T174 (UniProt); T53 (UniProt); T86 (UniProt); T88 (UniProt); T91 (UniProt); PMID 20489023, 23334295
- CDC53 (cullin CDC53): T79 (PhosphoGRID); PMID 20489023
- SHE9 (She9p): S82 (PhosphoGRID); PMID 20489023
